Tyrosine: biotransformation pathway (enviPath, EAWAG-BBD)

Tyrosine is one of the 20 common amino acids found in all biological systems. It is catabolized as part of normal intermediary metabolism and in the breakdown of external proteins by soil microorganisms. Although it is not a xenobiotic compound, some of the intermediates of this pathway are also found in pathways for the catabolism of industrial and natural product aromatic ring compounds. One or more of these pathways are often found in Gram-positive and Gram-negative soil bacteria. In addition, Pseudomonas sp. strain CBS3 is able to convert 4-chlorophenylacetate to 3,4-dihydroxyphenylacetate. The latter merges into the pathway.

Transformation steps:
1. L-Tyrosine (C1=C(C=CC(=C1)O)C[C@@H](C(=O)[O-])N) => 4-Hydroxyphenylpyruvate (C1=C(C=CC(=C1)O)CC(=O)C(=O)[O-]); rule bt0063-3938 SMIRKS [#1,#6:6][#7;X3;!$(NC1CC1)!$([N][C]=O)!$([!#8]CNC=O):1]([#1,#6:7])[#6;A;X4:2][H:3]>>[#1,#6:6][#7;X3:1]([#1,#6:7])[H:3].[#6;A:2]=O
2. 4-Chlorophenylacetate (C1=C(C=CC(=C1)Cl)CC(=O)[O-]) => 3,4-Dihydroxyphenylacetate (C1=C(C=C(C(=C1)O)O)CC(=O)[O-]); rule bt0366-2884 SMIRKS [#8-:13]-[#6:11](=[O:12])-[#6:10]([H])([H])-[c:6]1[c:7][c:8][c:1](-[#9,#17,#35,#53])[c:2]([H])[c:9]1>>[#8]([H])-[c:1]1[c:8][c:7][c:6](-[#6:10]([H])([H])-[#6:11](-[#8-:13])=[O:12])[c:9][c:2]1-[#8]([H])
3. 4-Hydroxyphenylpyruvate (C1=C(C=CC(=C1)O)CC(=O)C(=O)[O-]) => Homogentisate (C1=C(C=C(CC(=O)[O-])C(=C1)O)O)
4. 4-Hydroxyphenylpyruvate (C1=C(C=CC(=C1)O)CC(=O)C(=O)[O-]) => 4-Hydroxyphenylacetate (C1=C(C=CC(=C1)O)CC(=O)[O-]); rule bt0082-2982 SMIRKS [#6:6]-[#6:5](=[O:7])-[#6](-[#8-:2])=O>>[#6:6]-[#6:5](-[#8-:2])=[O:7]
5. 3,4-Dihydroxyphenylacetate (C1=C(C=C(C(=C1)O)O)CC(=O)[O-]) => trans,cis-5-Carboxymethyl-2-hydroxymuconate semialdehyde (C(=C(\CC(=O)[O-])/C=O)/C=C(\C(=O)[O-])/O)
6. Homogentisate (C1=C(C=C(CC(=O)[O-])C(=C1)O)O) => 4-Maleylacetoacetate (C(=C/C(=O)[O-])/C(=O)CC(=O)CC(=O)[O-])
7. 4-Hydroxyphenylacetate (C1=C(C=CC(=C1)O)CC(=O)[O-]) => Homogentisate (C1=C(C=C(CC(=O)[O-])C(=C1)O)O)
8. 4-Hydroxyphenylacetate (C1=C(C=CC(=C1)O)CC(=O)[O-]) => 3,4-Dihydroxyphenylacetate (C1=C(C=C(C(=C1)O)O)CC(=O)[O-]); rule bt0014-4215 SMIRKS [H][c:1]1[c:8][#6,#7;a:7][c:6][c:5][c:4]1-[#8;!$([O;H1]c1cccc([O;H1])c1):9][H]>>[#8:9]([H])-[c:4]1[c:5][c:6][#6,#7;a:7][c:8][c:1]1-[#8]([H])
9. trans,cis-5-Carboxymethyl-2-hydroxymuconate semialdehyde (C(=C(\CC(=O)[O-])/C=O)/C=C(\C(=O)[O-])/O) => trans,cis-5-Carboxymethyl-2-hydroxymuconate (C(=C(\CC(=O)[O-])/C(=O)[O-])/C=C(\C(=O)[O-])/O)
10. 4-Maleylacetoacetate (C(=C/C(=O)[O-])/C(=O)CC(=O)CC(=O)[O-]) => Fumarylacetoacetate (C(=C\C(=O)[O-])/C(=O)CC(=O)CC(=O)[O-])
11. trans,cis-5-Carboxymethyl-2-hydroxymuconate (C(=C(\CC(=O)[O-])/C(=O)[O-])/C=C(\C(=O)[O-])/O) => cis-5-Carboxymethyl-2-oxohex-3-ene-1,6-dioate (C(=C/C(=O)C(=O)[O-])/C(CC(=O)[O-])C(=O)[O-])
12. Fumarylacetoacetate (C(=C\C(=O)[O-])/C(=O)CC(=O)CC(=O)[O-]) => Fumarate (C(=C\C(=O)[O-])/C(=O)[O-])
13. cis-5-Carboxymethyl-2-oxohex-3-ene-1,6-dioate (C(=C/C(=O)C(=O)[O-])/C(CC(=O)[O-])C(=O)[O-]) => cis-2-Oxohept-3-ene-1,7-dioate (C(=C/C(=O)C(=O)[O-])/CCC(=O)[O-])
14. cis-2-Oxohept-3-ene-1,7-dioate (C(=C/C(=O)C(=O)[O-])/CCC(=O)[O-]) => 2,4-Dihydroxy-hept-trans-2-ene-1,7-dioate (C(CC(=O)[O-])C(/C=C(\C(=O)[O-])/O)O)
15. 2,4-Dihydroxy-hept-trans-2-ene-1,7-dioate (C(CC(=O)[O-])C(/C=C(\C(=O)[O-])/O)O) => Succinic semialdehyde (C(CC(=O)[O-])C=O)
16. Succinic semialdehyde (C(CC(=O)[O-])C=O) => Succinate (C(CC(=O)[O-])C(=O)[O-]); rule bt0003-1196 SMIRKS [H][#6:1](-[#6:5])=[O:4]>>[#6:5]-[#6:1](-[#8-])=[O:4]